Caption: Detailed metabolic pathways associated with PET degradation process in R. pyridinivorans P23
Paper: Perspectives on the microorganisms with the potentials of PET-degradation. Xiao-huan Liu, et al. Front Microbiol. 2025;16(NA). PMC11938130, F3
Pathway figure: Detailed metabolic pathways associated with PET degradation process in R
